A KEGG ortholog group

Reactions catalysed:
* 16 ATP + Nitrogen + 8 Reduced ferredoxin + 8 H+ + 16 H2O <=> 16 Orthophosphate + 16 ADP + 8 Oxidized ferredoxin + 2 Ammonia + Hydrogen (R05185)
* Acetylene + Reduced ferredoxin + 2 H+ + ATP + H2O <=> Ethylene + Oxidized ferredoxin + ADP + Orthophosphate (R05496)

Pathways:
* Chloroalkane and chloroalkene degradation (map00625)
* Nitrogen metabolism (map00910)
* Metabolic pathways (map01100)
* Microbial metabolism in diverse environments (map01120)
* Nitrogen cycle (map01310)

Modules:
* Nitrogen fixation, nitrogen => ammonia (M00175)
* Nitrogen cycle (M01069)

Functional classification:
* Enzymes > 1. Oxidoreductases > 1.18  Acting on iron-sulfur proteins as donors > 1.18.6  With dinitrogen as acceptor > 1.18.6.1  nitrogenase

This ortholog is nitrogenase molybdenum-iron protein beta chain.
KEGG ortholog K02591
Symbol: nifK
EC: 1.18.6.1

Cross-references:
* COG: COG2710
* GO: 0016163

References:
* Joerger RD et al. Nucleotide sequence and mutational analysis of the structural genes (anfHDGK) for the second alternative nitrogenase from Azotobacter vinelandii. J Bacteriol 171:1075-86 (1989) PMID:2644222
* Fani R et al. Molecular evolution of nitrogen fixation: the evolutionary history of the nifD, nifK, nifE, and nifN genes. J Mol Evol 51:1-11 (2000) doi:10.1007/s002390010061
